Pathway figure: Proposed regulation of PlGF and TGFB in early diabetic retinopathy
Paper: Pericyte-Endothelial Interactions in the Retinal Microvasculature. Hu Huang. Int J Mol Sci. 2020 Oct;21(19):7413. PMC7582747, F3
Automatic matches of the figure's words to Homo sapiens gene names (unchecked): PIGF, TGFBR2, SMAD2, SMAD3, ZEB1, PRDX3, CDH5, EDN2, PECAM1, OCLN, ANGPT1
Automatic matches of the figure's words to Mus musculus gene names (unchecked): Pigf, Tgfbr2, Smad2, Smad3, Zeb1, Prdx3, Cdh5, Edn2, Pecam1, Ocln, Angpt1

Caption: The proposed regulation of PlGF and TGF-β in early diabetic retinopathy. Diabetes upregulates both PlGF and TGF-β in endothelial cells. PlGF can promote early diabetic retinopathy through the activation of VEGFR1 and Erk1/2 signaling, and the expression of downstream target genes, such as G6pdh (pentose phosphate pathway), Prdx3 and 6 (antioxidants), as well as the tight and adhesion junction genes (Cadh5, ZO1, and occludin). The transcription factor(s) that regulate downstream genes’ expressions are to be identified (question maker). Increased TGF-β by diabetes can protect the retina from diabetic injury in the early disease phase through the activation of TGFBR2/ALK5 signaling, which regulates the nuclear translocation of Smad2/3 and then activates the transcription of downstream target genes, such as Egf2, Edn2, and Pcam1. TGF-β can regulate PlGF through the unknown factor (question maker). Arrow lines: stimulation. Blunt line: inhibition.
